# FDX1
Organism: Homo sapiens

Complexes listed under this subunit:
FDX1 x8 [PDB; PDB:3p1m]
CYP11A1 x2, FDX1 x2 [PDB; PDB:3n9y, PDB:3n9z, PDB:3na0, PDB:3na1]